Resolvin D1 (cpd19448) in ModelSEED biochemistry

formula C22H31O5, charge -1, mass 376.0; SMILES CC/C=C\C[C@H](O)/C=C/C=C\C=C\C=C\[C@@H](O)[C@@H](O)C/C=C\CCC(=O)[O-]; InChIKey OIWTWACQMDFHJG-CCFUIAGSSA-M

Synonyms: (4Z,7S,8R,9E,11E,13Z,15E,17S,19Z)-7,8,17-trihydroxydocosa-4,9,11,13,15,19-hexaenoate; (4Z,7S,9E,11E,13Z,15E,17S,19Z)-7,8,17-trihydroxydocosa-4,9,11,13,15,19-hexaenoate; 7S,8R,17S-Trihydroxydocosa-4Z,9E,11E,13Z,15E,19Z-hexaenoic acid; 7S,8R,17S-trihydroxy-4Z,9E,11E,13Z,15E,19Z-docosahexaenoate; RvD1; RvD1(1-)

KEGG C18178; MetaCyc CPD66-64; ChEBI 132079

Formed in:
- H2O + 7,8-epoxy-17S-hydroxy-docosahexaenoate <=> Resolvin D1 (rxn43304)
Consumed in:
- NAD + Resolvin D1 <=> NADH + H+ + 8-oxoresolvin D1 (rxn52894)
- NAD + Resolvin D1 <=> NADH + H+ + 17-oxoresolvin D1 (rxn52895)